Relations between molecules in a Homo sapiens pathway from INOH.
The pairs below are inferred automatically from reactions and complexes. Any citations are for those, not for the pair itself. Where INOH names a whole class, such as kinases, every member is listed, tested or not.

Each of Phosphoenol-pyruvic acid, 2-phospho-D-glyceric acid is consumed under control of ENO1, ENO2, ENO3.
Phosphoenol-pyruvic acid is used to produce 2-phospho-D-glyceric acid.
2-phospho-D-glyceric acid is used to produce Phosphoenol-pyruvic acid.
Each of ENO1, ENO2, ENO3 controls production of 2-phospho-D-glyceric acid, Phosphoenol-pyruvic acid.

Genes (3): ENO1, ENO2, ENO3
Small molecules (2): 2-phospho-D-glyceric acid; Phosphoenol-pyruvic acid

Pathway: D-Glycerate 2-phosphate = Phosphoenol-pyruvic acid + H2O ( Glycolysis and Gluconeogenesis )